Pathway figure: Results of network analysis: differentially regulated proteins from the SILAC approach are indicated in green (TCam-2) or in red (NTERA-2)
Paper: Proteomic Comparison of Malignant Human Germ Cell Tumor Cell Lines. Felix Bremmer, et al. Dis Markers. 2019;2019:8298524. PMC6745167, F2
Candidate Homo sapiens genes, from OCR of the figure and alias matching: LEFTY1, COMT, ALPL, IGF1, ERBB2, EGF, ERBB3, SHE, EGFR, PYGB, TH, GGH, BCAM

Caption: Results of network analysis: differentially regulated proteins from the SILAC approach are indicated in green (TCam-2) or in red (NTERA-2). Blue proteins represent proteins that were added from the Metacore database as potentially linked to the proteins from the SILAC analysis which are involved e.g. in gastrulation, endoderm development or formation of primary germ layer (a) and which are involved, e.g., in mammary gland development or fibroblast growth factor receptor signaling pathway (b). TR: transcription regulation; +P: phosphorylation; B: binding.
